Curated chemical-gene interactions, Comparative Toxicogenomics Database
Organism: Canis lupus familiaris

Effects on cell and tissue processes:
- the compound results in increased lipid catabolic process, in Adipocytes, White (PMID 10344530)

Compound: BRL 37344 (MeSH C057368)
